Organism: Saccharomyces cerevisiae (strain ATCC 204508 / S288c) (Baker's yeast)

Sub-pathway: CTP from cytidine
Step 1 of 3: Putative uridine kinase DAS2, gene DAS2 (YDR020C), UniProt Q12084, EC 2.7.1.48
  uridine + ATP = UMP + ADP + H(+) [RHEA:16825]
  cytidine + ATP = CMP + ADP + H(+) [RHEA:24674]
  Location: Cytoplasm. Nucleus
  Function: Putative uridine kinase identified in a screen for mutants with increased levels of rDNA transcription.
Step 1 of 3: Uridine kinase, gene URK1 (YNR012W), UniProt P27515, EC 2.7.1.48
  uridine + ATP => UMP + ADP + H(+) [RHEA:16825] PMID:2169608
  cytidine + ATP => CMP + ADP + H(+) [RHEA:24674] PMID:10501935
  Location: Cytoplasm. Nucleus
  Function: Catalyzes the conversion of uridine into UMP and cytidine into CMP in the pyrimidine salvage pathway.
  Evidence for the pathway: curator inference (PMID:10501935)

Pathway: CTP biosynthesis via salvage pathway (pyrimidine metabolism) in Saccharomyces cerevisiae (strain ATCC 204508 / S288c) (Baker's yeast).
